Organism: Mus musculus
Source: CORUM
Cell line: B-lymphocytes; spleen
Purification: coimmunoprecipitation
Reference: PMID 10748054

Subunits (4):
- Cd22 (CD22 antigen): B-cell receptor CD22 
- Grb2 (growth factor receptor bound protein 2): Growth factor receptor-bound protein 2
- Inpp5d (inositol polyphosphate-5-phosphatase D): Phosphatidylinositol 3,4,5-trisphosphate 5-phosphatase 1
- Shc1 (src homology 2 domain-containing transforming protein C1): SHC-transforming protein 1 

Complex: Cd22-Ship-Grb2-Shc complex
Functions: regulation of calcium ion import
